Aggressive behavior enabled by slc6a4a and slc6a4b Drer
Organism: Danio rerio
Type: Gene Ontology causal activity model

Activities:
1. activity of slc6a4a [mutant phenotype: PMID 38416162]
   is causally upstream of or within aggressive behavior [mutant phenotype: PMID 38416162]
2. activity of slc6a4b [mutant phenotype: PMID 38416162]
   is causally upstream of or within aggressive behavior [mutant phenotype: PMID 38416162]

Gene products: slc6a4a, slc6a4b